FZD10+LRP6
Organism: Homo sapiens

Ligands in cell-cell communication lists:
WNT3 (Proto-oncogene Wnt-3): listed by CellCall (via LIANA), CellChatDB (via LIANA), CellChatDB v2, Cellinker (via LIANA), ICELLNET v2, LIANA consensus, OmniPath ligrecextra; WNT signalling; secreted signaling; KEGG: hsa04310; Wnt pathway; PMID 23209147, 28733458
WNT3A (Protein Wnt-3a): listed by CellCall (via LIANA), CellChatDB (via LIANA), CellChatDB v2, Cellinker (via LIANA), ICELLNET v2, LIANA consensus, OmniPath ligrecextra; WNT signalling; secreted signaling; KEGG: hsa04310; Wnt pathway; PMID 23209147, 28733458
WNT7A (Protein Wnt-7a): listed by CellCall (via LIANA), CellChatDB (via LIANA), CellChatDB v2, Cellinker (via LIANA), ICELLNET v2, LIANA consensus, OmniPath ligrecextra; WNT signalling; secreted signaling; KEGG: hsa04310; Wnt pathway; PMID 23209147, 18567805, 20227380
WNT7B (Protein Wnt-7b): listed by CellCall (via LIANA), CellChatDB (via LIANA), CellChatDB v2, Cellinker (via LIANA), ICELLNET v2, LIANA consensus, OmniPath ligrecextra; WNT signalling; secreted signaling; KEGG: hsa04310; Wnt pathway; PMID 23209147, 28733458, 15923619
WNT9A (Protein Wnt-9a): listed by CellCall (via LIANA), CellChatDB (via LIANA), CellChatDB v2, Cellinker (via LIANA), ICELLNET v2, LIANA consensus, OmniPath ligrecextra; WNT signalling; secreted signaling; KEGG: hsa04310; Wnt pathway; PMID 23209147, 28733458
WNT9B (Protein Wnt-9b): listed by CellCall (via LIANA), CellChatDB (via LIANA), CellChatDB v2, Cellinker (via LIANA), ICELLNET v2, LIANA consensus, OmniPath ligrecextra; WNT signalling; secreted signaling; KEGG: hsa04310; Wnt pathway; PMID 23209147, 28733458
WNT1 (Proto-oncogene Wnt-1): listed by CellCall (via LIANA), CellChatDB (via LIANA), CellChatDB v2, Cellinker (via LIANA), LIANA consensus, OmniPath ligrecextra; WNT signalling; secreted signaling; KEGG: hsa04310; PMID 23209147
WNT10A (Protein Wnt-10a): listed by CellCall (via LIANA), CellChatDB (via LIANA), CellChatDB v2, Cellinker (via LIANA), LIANA consensus, OmniPath ligrecextra; WNT signalling; secreted signaling; KEGG: hsa04310; PMID 23209147
WNT10B (Protein Wnt-10b): listed by CellCall (via LIANA), CellChatDB (via LIANA), CellChatDB v2, Cellinker (via LIANA), LIANA consensus, OmniPath ligrecextra; WNT signalling; secreted signaling; KEGG: hsa04310; PMID 23209147
WNT16 (Protein Wnt-16): listed by CellCall (via LIANA), CellChatDB (via LIANA), CellChatDB v2, Cellinker (via LIANA), LIANA consensus, OmniPath ligrecextra; WNT signalling; secreted signaling; KEGG: hsa04310; PMID 23209147
WNT2 (Protein Wnt-2): listed by CellCall (via LIANA), CellChatDB (via LIANA), CellChatDB v2, Cellinker (via LIANA), LIANA consensus, OmniPath ligrecextra; WNT signalling; secreted signaling; KEGG: hsa04310; PMID 23209147
WNT2B (Protein Wnt-2b): listed by CellCall (via LIANA), CellChatDB (via LIANA), CellChatDB v2, Cellinker (via LIANA), LIANA consensus, OmniPath ligrecextra; WNT signalling; secreted signaling; KEGG: hsa04310; PMID 23209147
WNT4 (Protein Wnt-4): listed by CellCall (via LIANA), CellChatDB (via LIANA), CellChatDB v2, Cellinker (via LIANA), LIANA consensus, OmniPath ligrecextra; WNT signalling; secreted signaling; KEGG: hsa04310; PMID 23209147
WNT6 (Protein Wnt-6): listed by CellCall (via LIANA), CellChatDB (via LIANA), CellChatDB v2, Cellinker (via LIANA), LIANA consensus, OmniPath ligrecextra; WNT signalling; secreted signaling; KEGG: hsa04310; PMID 23209147
WNT8A (Protein Wnt-8a): listed by CellCall (via LIANA), CellChatDB (via LIANA), CellChatDB v2, Cellinker (via LIANA), LIANA consensus, OmniPath ligrecextra; WNT signalling; secreted signaling; KEGG: hsa04310; PMID 23209147
WNT8B (Protein Wnt-8b): listed by CellCall (via LIANA), CellChatDB (via LIANA), CellChatDB v2, Cellinker (via LIANA), LIANA consensus, OmniPath ligrecextra; WNT signalling; secreted signaling; KEGG: hsa04310; PMID 23209147
WNT5B (Protein Wnt-5b): listed by ICELLNET (via LIANA), LIANA consensus
APCDD1 (Protein APCDD1): listed by OmniPath ligrecextra; inhibition
BAMBI (BMP and activin membrane-bound inhibitor homolog): listed by OmniPath ligrecextra; stimulation
RNF43 (E3 ubiquitin-protein ligase RNF43): listed by OmniPath ligrecextra; inhibition
ZNRF3 (E3 ubiquitin-protein ligase ZNRF3): listed by OmniPath ligrecextra; inhibition